Relations of Homo sapiens ecgonine in Recon X, through Pathway Commons
Pathway Commons derived these pairs by rule from the database's reactions. Any PMIDs belong to those reactions, and may not test the pair.

ecgonine is produced from Pseudoecgonine [PMID 8572717]; ecgoninium methyl ester(1+) [PMID 8063807].
ecgonine is used to produce Pseudoecgonine [PMID 8572717].